Candidate Homo sapiens genes, from OCR of the figure and alias matching: PLK1, CDC25C, FOXM1, G6PD, CDK1, CDK2

Caption: Working model. In this study, we demonstrate that Plk1 interacts with and directly phosphorylates G6PD to promote the formation of its active dimer, thereby enhancing PPP flux and macromolecule biosynthesis. Together with previous reports that have established multiple critical roles for Plk1 in regulation of mitosis and cell cycle progression, we propose that Plk1 coordinates biosynthesis with cell cycle progression to promote cancer development
Paper: Polo-like kinase 1 coordinates biosynthesis during cell cycle progression by directly activating pentose phosphate pathway. Xiaoyu Ma, et al. Nat Commun. 2017;8:1506. PMC5686148, F8
Pathway figure: Working model
